Organism: Acinetobacter baumannii (strain AYE)

Sub-pathway: 5-amino-1-(5-phospho-D-ribosyl)imidazole from N(2)-formyl-N(1)-(5-phospho-D-ribosyl)glycinamide
Step 2 of 2: Phosphoribosylformylglycinamidine cyclo-ligase, gene purM (ABAYE0889), UniProt B0VDJ1, EC 6.3.3.1
  2-formamido-N(1)-(5-O-phospho-beta-D-ribosyl)acetamidine + ATP = 5-amino-1-(5-phospho-beta-D-ribosyl)imidazole + ADP + phosphate + H(+) [RHEA:23032]
  Location: Cytoplasm
  Evidence for the pathway: by sequence model

Sub-pathway: 5-amino-1-(5-phospho-D-ribosyl)imidazole-4-carboxamide from 5-amino-1-(5-phospho-D-ribosyl)imidazole-4-carboxylate
Step 1 of 2: Phosphoribosylaminoimidazole-succinocarboxamide synthase, gene purC (ABAYE0056), UniProt B0VA00, EC 6.3.2.6
  5-amino-1-(5-phospho-D-ribosyl)imidazole-4-carboxylate + L-aspartate + ATP = (2S)-2-[5-amino-1-(5-phospho-beta-D-ribosyl)imidazole-4-carboxamido]succinate + ADP + phosphate + 2 H(+) [RHEA:22628]
  Evidence for the pathway: by sequence model

Pathway: IMP biosynthesis via de novo pathway (purine metabolism) in Acinetobacter baumannii (strain AYE).
